TTF2: pathway-derived functional interactions
Reactome functional interaction network. Organism: Homo sapiens.

TTF2 is acted on by [expression control] RAD21.